enabled by ECM25 Scer
GO-CAM causal activity model. Organism: Saccharomyces cerevisiae S288C.

Activities:
1. actinin binding, enabled by ECM25 [direct assay: PMID 34010635]
   part of: regulation of unidimensional cell growth (part of regulation of cellular response to stress) [PMID 34010635]

Gene products: ECM25